Complex: GHR-Grb10-Jak2 complex, growth hormone-stimulated
Organism: Mammalia
Source: CORUM 5.0

Subunits:
- GHR
- Grb10
- Jak2